Nop2 (MGI:MGI:107891)
Organism: Mus musculus
Type: Gene Ontology causal activity model

Annotated activities:
- Nop2 acts causally upstream of or within blastocyst formation [PMID 27869233]